# L-Prolinamide
KEGG compound C19781
Also called: (S)-Pyrrolidine-2-carboxamide

Properties:
Formula: C5H10N2O
Exact mass: 114.0793
Mol weight: 114.15

Reactions:
L-Prolinamide + H2O <=> L-Proline + Ammonia (R09650, EC 3.5.1.101)

Cross-references:
CAS: 7531-52-4
PubChem: 135626248
PDB-CCD: 04V[PDBj] LPD[PDBj]
